SLC25A20, solute carrier family 25 (carnitine/acylcarnitine translocase), member 20 (Homo sapiens)

Lipid-related gene in the LIPID MAPS Proteome Database (LMP002285). Gene ID 788. UniProt O43772.

Synonyms: CAC; CACT
Alternate names: mitochondrial carnitine/acylcarnitine carrier protein
Map Location: 3p21.31
Summary: This gene product is one of several closely related mitochondrial-membrane carrier proteins that shuttle substrates between cytosol and the intramitochondrial matrix space. This protein mediates the transport of acylcarnitines into mitochondrial matrix for their oxidation by the mitochondrial fatty acid-oxidation pathway. Mutations in this gene are associated with carnitine-acylcarnitine translocase deficiency, which can cause a variety of pathological conditions such as hypoglycemia, cardiac arrest, hepatomegaly, hepatic dysfunction and muscle weakness, and is usually lethal in new born and infants. [provided by RefSeq, Jul 2008]
Disease: Carnitine-acylcarnitine translocase deficiency (CACTD) [MIM
Function: Mediates the transport of acylcarnitines of different length across the mitochondrial inner membrane from the cytosol to the mitochondrial matrix for their oxidation by the mitochondrial fatty acid-oxidation pathway.
Similarity: Belongs to the mitochondrial carrier (TC 2.A.29) family.
Similarity: Contains 3 Solcar repeats. {ECO
Subcellular Location: Mitochondrion inner membrane; Multi-pass membrane protein.
Reactome pathways: Import of palmitoyl-CoA into the mitochondrial matrix; Metabolism
GO process: carnitine shuttle (TAS); cellular lipid metabolic process (TAS); small molecule metabolic process (TAS)
GO component: integral component of membrane (IEA); mitochondrial inner membrane (TAS); mitochondrion (IDA)
Domains: Mitochondrial carrier domain; Mitochondrial substrate/solute carrier